Ortholog: sperm-associated antigen 8
KEGG ortholog K28866
Symbol: SPAG8

Genes in model organisms:
* Homo sapiens (human): SPAG8
